YtrA regulon
Geobacillus kaustophilus HTA426, RegPrecise 3

Biological process: Ramoplanin resistance
Effector: Ramoplanin
Regulator family: GntR/Others
Regulator locus tag: GK1620
Regulog: YtrA - Bacillales
Regulator type: Transcription factor
Regulation mode: repressor
Size: 3 genes in 1 operons
Method: comparative genomics reconstruction; positions are relative to the first gene's start codon

Regulated operons:
Operon ytrA-ytrB-ytrC
  Site: TGTACTATTAGTTATAGTACG at -49 (score 5.9)
  ytrA (GK1620): Transcriptional regulator, GntR family
  ytrB (GK1621): ABC-type multidrug transport system, ATPase component
  ytrC (GK1622): ABC-type multidrug transport system, permease component
